Text mining of the figure suggests these Homo sapiens genes: SOX2, GLI1, CTNNB1

Caption: mTOR in cancer stem cells (CSCs). (A) The mTORC1 can modulate cell metabolism, cell survival, proliferation, and stem cell maintenance mostly through protein synthesis activation of transcription factors that induce the expression of genes coding proteins involved in these functions. Also, mTORC1 can promote Gli1 (downstream effector of the Hedgehog pathway), nuclear localization through its effector S6K1 that induces Gli1 releasing from its endogenous inhibitor, SuFu, and inhibits GSK3-mediated its degradation. Besides, mTORC1 under mitogenic signals and amino acid availability controls GSK3 nuclear import and, in turn, its nuclear functions as mediating c-Myc degradation. (B) The role of the mTORC2 complex in CSCs is mainly mediated by its effector Akt. This protein can phosphorylate many substrates, including OCT4 and SOX2, transcription factors that regulate stem cell self-renewal and promote pluripotency. Akt directly phosphorylates these transcription factors increasing its stability and triggering its nuclear import. Also, Akt inhibits GSK3, leading to GSK3 substrates stabilization such as β-catenin and Snail implicated in epithelial-mesenchymal transition (EMT) and Gli2 that increases SOX2, OCT4, and Nanog expression in CSCs. FoxO3 inhibition by mTORC2 signaling through Akt activation and HDACs inhibition avoid FoxO3 nuclear localization and FoxO3 deacetylation, respectively. It might release FoxO3-induced c-Myc repression, promoting upregulation of glycolytic metabolism. 4E-BP1, eukaryotic translation initiation factor 4E binding protein 1; FoxO3, forkhead box O3; GSK3, Glycogen synthase kinase; Gli1/2, Glioma-associated oncogene; HIF1 α, hypoxia-inducible factor 1 subunit alpha; S6K1, ribosomal protein S6 kinase; OCT4, octamer-binding transcription factor 4; SOX2, RY-box transcription factor 2. SuFu, SUFU negative regulator of hedgehog signaling. The arrows indicate: →, activation signals; ┴, inhibition signals.
Paper: Signaling Pathways Involved in Nutrient Sensing Control in Cancer Stem Cells: An Overview. Martha Robles-Flores, et al. Front Endocrinol (Lausanne). 2021;12:627745. PMC8020906, Figure 3
Pathway figure: mTOR in cancer stem cells (CSCs)
